HERV‐K proteins contribute to human disease
From Junk DNA to Genomic Treasure: Impacts of Transposable Element DNA, RNA, and Protein in Mammalian Development and Disease. Ten D. Li, et al. Wiley Interdiscip Rev RNA. 2025 Aug 13;16(4). PMC12350819, F3

HERV‐K proteins contribute to human disease. Human endogenous retrovirus K, or HERV‐K, is among the most active human ERVs. While rare compared to solo‐LTRs, structurally intact HERV‐K loci exist, from which proteins such as groups specific antigen (Gag), polyprotein (Pol), Env, and NP9 are translated in specific diseased biological contexts. HERV‐K Env expression in colorectal cancer promotes the expression of Nuclear Protein 1, contributing to cell proliferation, tumor growth, and migration through a related pathway (Ko et al. 2021). HERV‐K NP9 protein expression is associated with upregulates markers of DNA damage, leading to increased levels of DNA mutagenesis (Chen et al. 2024). HERV‐K peptides are translated in solid tumor cancers, serving as human leukocyte antigens (HLA‐A2) epitopes and inducing immunogenic responses (Bonaventura et al. 2022). Systemic Lupus Erythematosus patients develop autoantibodies against the Env of HERV‐K102, inducing neutrophil activation and Neutrophil Extracellular Traps (NETs) formation (Tokuyama et al. 2021). HERV‐K Env is expressed in Amyotrophic Lateral Sclerosis (ALS) patient subpopulations, causing neurite dysfunction in cultured human neurons and progressive motor dysfunction in HERV‐K Envelope transgenic mice (Li et al. 2015). Specific functional roles for HERV‐K proteins in development remain unelucidated; however, evidence suggests HERV‐K Gag and virus‐like particles may serve roles in pre‐implantation embryogenesis (Grow et al. 2015)
